Curated chemical-gene interactions, Comparative Toxicogenomics Database
Organism: Homo sapiens

Effects on cell and tissue processes:
- the compound results in increased cellular response to DNA damage stimulus, in Spleen, Lymphocytes, Cell Line (PMID 19591892)

Compound: bromoxynil (MeSH C006826)
